Relations of Homo sapiens UDP(3-) in HumanCyc, through Pathway Commons
The pairs below are inferred automatically from reactions and complexes. Any citations are for those, not for the pair itself.

UDP(3-) is produced from (-)-cotinine [PMID 12433823, 14570768]; 2-(2-hydroxyacyl)sphingosine; N-acetyl-D-glucosamine; N-acetyl-D-glucosaminyldiphosphodolichol [PMID 16100110]; Protein serine; a 1-phosphatidyl-1D-myo-inositol; alpha-L-fucosyl-(1->2)-beta-D-galactosyl group; alpha-N-Acetyl-D-glucosaminyl-(1->4)-beta-D-glucuronosyl-(1->3)-beta-D-galactosyl-(1->3)-beta-D-galactosyl-(1->4)-beta-D-xylosylproteoglycan; chenodeoxycholate; cholate; deoxycholate; dolichyl phosphate; trans-3-hydroxycotinine [PMID 1352209, 2249376, 8301571, 14680362].